MNXR159860: O-antigen group O:18 polymerase yielding a long O antigen chain length (25 repeat units)

Reaction: Periplasmic O antigen group O:18 polysaccharide with a long chain length (25 repeat units) + 24 undecaprenyl diphosphate = 25 Periplasmic O antigen group O:18 repeat unit on undecaprenyl diphosphate carrier
Not balanced or not checked.

The same reaction in each source database:
- BiGG OA18PL (O-antigen group O:18 polymerase yielding a long O antigen chain length (25 repeat units)): 24 Undecaprenyl diphosphate + Periplasmic O antigen group O:18 polysaccharide with a long chain length (25 repeat units) = 25 Periplasmic O antigen group O:18 repeat unit on undecaprenyl diphosphate carrier
